1-(9Z,12Z,15Z-octadecatrienoyl)-2-(3E-hexadecenoyl)-sn-glycero-3-phospho-(1'-sn-glycerol) (cpd24371) in ModelSEED biochemistry

formula C40H70O10P, charge -1, mass 742.0; SMILES CC/C=C\C/C=C\C/C=C\CCCCCCCC(=O)OC[C@H](COP(=O)([O-])OC[C@@H](O)CO)OC(=O)C/C=C/CCCCCCCCCCCC; InChIKey DSOFJFHIQQEFSK-XVNCUXIASA-M

Synonyms: 1-18:3-2-trans-16:1-phosphatidylglycerol; 1-alpha-linolenoyl-2-(3E)-hexadecenoyl-phosphatidylglycerol; 18:3-t16:1-PG

MetaCyc CPD-2186

Formed in:
- H2O [inside] + ATP [inside] + 1-(9Z,12Z,15Z-octadecatrienoyl)-2-(3E-hexadecenoyl)-sn-glycero-3-phospho-(1'-sn-glycerol) [inside] => ADP [inside] + Phosphate [inside] + H+ [inside] + 1-(9Z,12Z,15Z-octadecatrienoyl)-2-(3E-hexadecenoyl)-sn-glycero-3-phospho-(1'-sn-glycerol) [outside] (rxn18212, EC 3.6.3.1)
- 1-(9Z,12Z-octadecadienoyl)-2-(3E-hexadecenoyl)-sn-glycero-3-phospho-(1'-sn-glycerol) <=> 2 H+ + 1-(9Z,12Z,15Z-octadecatrienoyl)-2-(3E-hexadecenoyl)-sn-glycero-3-phospho-(1'-sn-glycerol) (rxn23726, EC 1.14.99.-)
- 1-(9Z,12Z,15Z-octadecatrienoyl)-2-hexadecanoyl-sn-glycero-3-phospho-(1'-sn-glycerol) <=> 2 H+ + 1-(9Z,12Z,15Z-octadecatrienoyl)-2-(3E-hexadecenoyl)-sn-glycero-3-phospho-(1'-sn-glycerol) (rxn24807, EC 1.14.99.-)
- O2 + 2 H+ + 1-(9Z,12Z,15Z-octadecatrienoyl)-2-hexadecanoyl-sn-glycero-3-phospho-(1'-sn-glycerol) + 2 Reduced-ferredoxins <=> 2 H2O + 1-(9Z,12Z,15Z-octadecatrienoyl)-2-(3E-hexadecenoyl)-sn-glycero-3-phospho-(1'-sn-glycerol) + 2 Oxidized-ferredoxins (rxn44173)
- O2 + 2 H+ + 1-(9Z,12Z-octadecadienoyl)-2-(3E-hexadecenoyl)-sn-glycero-3-phospho-(1'-sn-glycerol) + 2 Reduced-ferredoxins <=> 2 H2O + 1-(9Z,12Z,15Z-octadecatrienoyl)-2-(3E-hexadecenoyl)-sn-glycero-3-phospho-(1'-sn-glycerol) + 2 Oxidized-ferredoxins (rxn47797)